MNXR170456: reaction in the MetaNetX namespace

Reaction: (9Z)-octadecenoate + H(+) + 1-octadecanoyl-2-hydroxy-sn-glycero-3-phospho-(N-hexadecanoyl)-serine = 1-octadecanoyl-2-(9Z-octadecenoyl)-sn-glycero-3-phospho-(N-hexadecanoyl)-serine + H2O
Mass and charge balanced.
Compounds:
- (9Z)-octadecenoate (MNXM1364393; chebi:30823), C18H33O2, charge -1, SMILES CCCCCCCC/C=C\CCCCCCCC(=O)[O-]
- H(+) (MNXM1; mnx:PROTON), H, charge 1, SMILES [H+]
- 1-octadecanoyl-2-hydroxy-sn-glycero-3-phospho-(N-hexadecanoyl)-serine (MNXM745560; chebi:138662), C40H76NO10P, charge -2, SMILES CCCCCCCCCCCCCCCCCC(=O)OC[C@@H](O)COP(=O)([O-])OC[C@H](NC(=O)CCCCCCCCCCCCCCC)C(=O)[O-]
- 1-octadecanoyl-2-(9Z-octadecenoyl)-sn-glycero-3-phospho-(N-hexadecanoyl)-serine (MNXM79593; chebi:138661), C58H108NO11P, charge -2, SMILES CCCCCCCC/C=C\CCCCCCCC(=O)O[C@H](COC(=O)CCCCCCCCCCCCCCCCC)COP(=O)([O-])OC[C@H](NC(=O)CCCCCCCCCCCCCCC)C(=O)[O-]
- H2O (WATER; mnx:WATER), H2O, charge 0, SMILES [H]O[H]

The same reaction in each source database:
- Rhea 55236: 1-octadecanoyl-2-(9Z-octadecenoyl)-sn-glycero-3-phospho-(N-hexadecanoyl)-serine + H2O = 1-octadecanoyl-2-hydroxy-sn-glycero-3-phospho-(N-hexadecanoyl)-serine + (9Z)-octadecenoate + H(+)
